Organism: Homo sapiens
EC: 2.1.1.319
Specific function: Arginine methyltransferase that can both catalyze the formation of omega-N monomethylarginine (MMA) and asymmetrical dimethylarginine (aDMA), with a strong preference for the formation of aDMA. Preferentially methylates arginyl residues present in a glycine and arginine-rich domain and displays preference for monomethylated substrates. Specifically mediates the asymmetric dimethylation of histone H3 'Arg-2' to form H3R2me2a. H3R2me2a represents a specific tag for epigenetic transcriptional repression and is mutually exclusive with methylation on histone H3 'Lys-4' (H3K4me2 and H3K4me3). It thereby acts as a transcription corepressor of various genes such as HOXA2. Also methylates histone H2A and H4 'Arg-3' (H2AR3me and H4R3me, respectively). Acts as a regulator of DNA base excision during DNA repair by mediating the methylation of DNA polymerase beta (POLB), leading to stimulate the polymerase activity by enhancing DNA binding and processivity. Methylates HMGA1. May play a role in innate immunity against HIV-1 in case of infection by methylating and impairing the function of various HIV-1 proteins such as Tat, Rev and Nucleocapsid protein p7 (NC).

Reactions
S-Adenosylmethionine + arginine-[histone] = S-Adenosylhomocysteine + N(omega)-methyl-arginine-[histone] (experimental data)

Associated metabolites
S-Adenosylmethionine; S-Adenosylhomocysteine; Dimethylarginine

Gene Ontology
Biological process: base-excision repair; negative regulation of transcription, DNA-dependent; transcription, DNA-dependent; virus-host interaction
Cellular component: nucleus
Molecular function: histone methyltransferase activity (H4-R3 specific); protein-arginine omega-N monomethyltransferase activity; protein-arginine omega-N asymmetric methyltransferase activity; histone methyltransferase activity (H3-R2 specific); histone methyltransferase activity (H2A-R3 specific); histone binding

Protein: Protein arginine N-methyltransferase 6 (gene PRMT6, UniProt Q96LA8, HMDBP11616, locus 1p13.3); also called Heterogeneous nuclear ribonucleoprotein methyltransferase-like protein 6, Histone-arginine N-methyltransferase PRMT6